1,2-di-(9Z)-octadecenoyl-3-octadecanoyl-sn-glycerol (cpd40908) in ModelSEED biochemistry

formula C57H106O6, charge 0; SMILES CCCCCCCC/C=C\CCCCCCCC(=O)OC[C@H](COC(=O)CCCCCCCCCCCCCCCCC)OC(=O)CCCCCCC/C=C\CCCCCCCC; InChIKey RYNHWWNZNIGDAQ-WNMJAFDRSA-N

Synonyms: 3-(octadecanoyloxy)propane-1,2-diyl (9Z,9'Z)bis-octadec-9-enoate; 3-(stearoyloxy)propane-1,2-diyl (9Z,9'Z)bis-octadec-9-enoate

ChEBI 77686

Formed in:
- strcoa + 1,2-diolein <=> CoA + 1,2-di-(9Z)-octadecenoyl-3-octadecanoyl-sn-glycerol (rxn51307)
- 1,2-diolein + 1-(9Z-octadecenoyl)-2-octadecanoyl-sn-glycero-3-phosphoethanolamine <=> 1-(9Z-octadecenoyl)-sn-glycero-3-phosphoethanolamine + 1,2-di-(9Z)-octadecenoyl-3-octadecanoyl-sn-glycerol (rxn51881)